Alpha-2-macroglobulin (gene A2M, UniProt P01023, HMDBP02061, locus 12p13.3-p12.3); also called Alpha-2-M, C3 and PZP-like alpha-2-macroglobulin domain-containing protein 5

Organism: Homo sapiens
Type: enzyme
Location: Secreted
General function: Involved in protein binding
Specific function: Is able to inhibit all four classes of proteinases by a unique 'trapping' mechanism. This protein has a peptide stretch, called the 'bait region' which contains specific cleavage sites for different proteinases. When a proteinase cleaves the bait region, a conformational change is induced in the protein which traps the proteinase. The entrapped enzyme remains active against low molecular weight substrates (activity against high molecular weight substrates is greatly reduced). Following cleavage in the bait region a thioester bond is hydrolyzed and mediates the covalent binding of the protein to the proteinase
Domains: A2M (PF00207), A2M_comp (PF07678), A2M_N (PF01835), A2M_N_2 (PF07703), A2M_recep (PF07677), Thiol-ester_cl (PF10569)

Associated metabolites:
Bacitracin (PMID 42903, 6162847, 6165617, 6184373, 6187372)

Gene Ontology:
Component: extracellular region; extracellular region part; extracellular space
Function: binding; protein binding; enzyme regulator activity; enzyme inhibitor activity; peptidase inhibitor activity; endopeptidase inhibitor activity

References:
PMID 19159218, PMID 15489334, PMID 16541075, PMID 17974005, PMID 16335952, PMID 14760718, PMID 12754519, PMID 2581245, PMID 15611997, PMID 1374237, PMID 6203908, PMID 2430963, PMID 1692292, PMID 1370808, PMID 2408344, PMID 6167263, PMID 6165619, PMID 6172288, PMID 6195065, PMID 9865955, PMID 17608619, PMID 1707161